TOP1 (DNA topoisomerase I)
Homo sapiens, PhosphoSitePlus regulatory sites

Protein type: EC 5.99.1.2; Isomerase; Nucleolus; Oncoprotein
UniProt: P11387

Modified sites with a known effect (8):
- S10 phosphorylation: GDHLHNDsQIEADFR | function: protein degradation | PMID 28415827
- S21 phosphorylation: ADFRLNDsHKHKDKH | function: enzymatic activity, induced | note: enhances DNA relaxation activity in vitro | PMID 18408216
- K103 sumoylation: ASGDAKIkKEKENGF | function: intracellular localization | PMID 12149243
- K117 sumoylation: FSSPPQIkDEPEDDG | function: molecular association, regulation; intracellular localization | process: apoptosis, induced | other binding: DNA (induced) | note: increase in CPT-induced apoptosis; enhances TOPO1-DNA cleavable complex formation induced by CPT | PMID 12149243; 12439742
- K153 sumoylation: DYKPKKIkTEDTKKE | function: molecular association, regulation; intracellular localization | process: apoptosis, induced | other binding: DNA (induced) | note: increase in CPT-induced apoptosis; enhances TOPO1-DNA cleavable complex formation induced by CPT | PMID 12149243; 12439742
- K391 sumoylation: INCSKDAkVPSPPPG | domain Topoisom_I_N | function: molecular association, regulation; enzymatic activity, inhibited | protein binding: POLR2A (induced) | note: recruitment of mRNA processing factors to transcriptionally active chromatin preventing R-loops | PMID 25851487
- K436 sumoylation: LNPSSRIkGEKDWQK | domain Topoisom_I | function: molecular association, regulation; enzymatic activity, inhibited | protein binding: POLR2A (induced) | note: recruitment of mRNA processing factors to transcriptionally active chromatin preventing R-loops | PMID 25851487
- S506 phosphorylation: ADTVGCCsLRVEHIN | domain Topoisom_I | function: molecular association, regulation | protein binding: ARF1 (induced) | other binding: DNA (induced) | note: ARF enhances the binding of hyperphosphorylated S506 to DNA. ; enhances relaxation of supercoiled DNA by increasing TOP1 DNA binding | PMID 23185622; 23555599
